Serine palmitoyltransferase complex, SPTLC1-SPTLC3-SPTSSB variant
Organism: Homo sapiens
Complex Portal accession: CPX-6681
Also called: SPT complex; Serine C-palmitoyltransferase complex
Assembly: Heterohexamer

Catalyzes the first, rate-limiting step of the sphingolipid synthesis pathway, driving the condensation of L-serine and acyl-CoA thioester substrates to form 3-dehydrosphinganinium (CHEBI:58299). The SPTLC1-SPTLC3-SPTSSB complex appears to be able to bind to a range of acyl-CoA chain length substrates.

Properties: The cytosolic regions of SPTLC1 and SPTLC3 interact to form a heterodimer which further assembles into a dimer-of-dimers. SPTSSB then interacts with SPTLC3 via its cytosolic interfacial helix and appears to promote the catalytic activity of the complex by stabilizing SPTLC3 but, unlike SPTSSA (Q969W0), does not block binding of longer length substrates to the substrate-binding tunnel formed mainly by SPTLC3. The pyridoxal 5'-phosphate (PLP) molecules bind primarily to SPTLC3 residues, where the amine group of L-serine attacks and displaces the lysine bound to PLP indicating that SPTLC3 is the catalytic subunit of the enzyme complex.

Gene Ontology: endoplasmic reticulum membrane (GO:0005789); serine C-palmitoyltransferase activity (GO:0004758); serine C-palmitoyltransferase complex (GO:0017059); sphingosine biosynthetic process (GO:0046512)

Components:
pyridoxal 5'-phosphate(2-) (CHEBI:597326), 2 copies
SPTLC1 (Serine palmitoyltransferase 1, UniProt O15269), 2 copies
SPTSSB (Serine palmitoyltransferase small subunit B, UniProt Q8NFR3), 2 copies
SPTLC3 (Serine palmitoyltransferase 3, UniProt Q9NUV7), 2 copies

Disease: Hereditary sensory neuropathy type I (HSN I) [MONDO:0018213]: a slowly progressive neurological disorder characterised by prominent predominantly distal sensory loss, autonomic disturbances, autosomal dominant inheritance, and juvenile or adulthood disease onset.
EC: 2.3.1.50
Rhea reactions: RHEA:14761, RHEA:33683, RHEA:35675, RHEA:35679
Reactome: R-HSA-428177
Evidence: physical interaction evidence used in manual assertion (ECO:0000353); intact:EBI-15778074
References: PMID 19648650, PMID 33558761, PMID 19416851